Target: CCDC138
Organism: Homo sapiens
Identifier: Q96M89
Protein name: Coiled-coil domain-containing protein 138

Regulation collected from pathway and interaction resources:
- FOXP3 (Forkhead box protein P3) regulates transcription of CCDC138 [HTRIdb; PMID 20554955]

Intercellular roles and location: intracellular